Organism: Homo sapiens
Source: Ramilowski location, location

Members (10):
CDK5, CNR2, CTNND2, DDN, KLHL24, NDN, NGB, RACK1, SYNPO, TTLL7

Category: perikaryon